CTSS: innate immunity interactions
Curated in InnateDB. Organism: Homo sapiens.

Cleavage reaction involving CTSS and CAMP (cleavage reaction). protease assay, PMID 25884905
IRF1 interacts with CTSS (physical association; CTSS dna). electrophoretic mobility supershift assay, epithelial cell of lung, lung adenocarcinoma cell line, PMID 11970993; unspecified method, PMID 11970993
IRF2 interacts with CTSS (physical association; CTSS dna). electrophoretic mobility supershift assay, epithelial cell of lung, lung adenocarcinoma cell line, PMID 11970993; unspecified method, PMID 11970993